NAD(+) biosynthesis in Buchnera aphidicola subsp. Acyrthosiphon pisum (strain APS) (Acyrthosiphon pisum symbiotic bacterium)

Class: Cofactor biosynthesis

Sub-pathway: nicotinate D-ribonucleotide from nicotinate
Step 1 of 1: Nicotinate phosphoribosyltransferase, gene pncB (BU361), UniProt P57442, EC 6.3.4.21
  5-phospho-alpha-D-ribose 1-diphosphate + nicotinate + ATP + H2O = nicotinate beta-D-ribonucleotide + ADP + phosphate + diphosphate [RHEA:36163]
  Evidence for the pathway: by sequence model

Sub-pathway: deamido-NAD(+) from nicotinate D-ribonucleotide
Step 1 of 1: Probable nicotinate-nucleotide adenylyltransferase, gene nadD (BU446), UniProt P57521, EC 2.7.7.18
  nicotinate beta-D-ribonucleotide + ATP + H(+) = deamido-NAD(+) + diphosphate [RHEA:22860]
  Function: Catalyzes the reversible adenylation of nicotinate mononucleotide (NaMN) to nicotinic acid adenine dinucleotide (NaAD).

Sub-pathway: NAD(+) from deamido-NAD(+) (ammonia route)
Step 1 of 1: NH(3)-dependent NAD(+) synthetase, gene nadE (BU174), UniProt P57271, EC 6.3.1.5
  deamido-NAD(+) + NH4(+) + ATP = AMP + diphosphate + NAD(+) + H(+) [RHEA:21188]
  Function: Catalyzes the ATP-dependent amidation of deamido-NAD to form NAD. Uses ammonia as a nitrogen source.
  Evidence for the pathway: by sequence model
